Pathway: 3-deoxy-D-manno-octulosonate biosynthesis
Organism: Yersinia pestis (strain Pestoides F)

Class: Carbohydrate biosynthesis

Sub-pathway: 3-deoxy-D-manno-octulosonate from D-ribulose 5-phosphate
Step 2 of 3: 2-dehydro-3-deoxyphosphooctonate aldolase, gene kdsA (YPDSF_1097), UniProt A4TJN3, EC 2.5.1.55
  D-arabinose 5-phosphate + phosphoenolpyruvate + H2O = 3-deoxy-alpha-D-manno-2-octulosonate-8-phosphate + phosphate [RHEA:14053]
  Location: Cytoplasm
  Evidence for the pathway: by sequence model
